Relations of Homo sapiens SCNN1A in PathBank, through Pathway Commons
These relations were computed from reaction records, so a cited paper may support only one of the underlying steps.

SCNN1A catalyses a step that follows the step catalysed by SLC28A1; SLC28A2; SLC28A3; SLC29A1; SLC4A4 [PMID 1309946, 1325650, 7720699, 8626462, 8987816, 9037075 and 47 more].
SCNN1A catalyses a step that precedes the step catalysed by SLC28A2; SLC28A3; SLC29A1; SLC4A4 [PMID 1309946, 1325650, 7720699, 8626462, 8987816, 9037075 and 51 more].